Pathway figure: Possible gene expression changes from enhanced NRF2 signaling and depleted NOTCH signaling in the bile acid synthetic pathway from cholesterol in Keap1F/F::RbpjF/F::AlbCre liver at 3 W of age
Paper: Dual Deletion of Keap1 and Rbpjκ Genes in Liver Leads to Hepatomegaly and Hypercholesterolemia. Nobunao Wakabayashi, et al. Int J Mol Sci. 2024 May;25(9). PMC11083431, F6
Possible Homo sapiens genes, matched automatically to the figure's text: NRF1, CYP7A1, CYP27A1, CYP7B1, MAFG, CYP8B1, ABCB11

Caption: Possible gene expression changes from enhanced NRF2 signaling and depleted NOTCH signaling in the bile acid synthetic pathway from cholesterol in Keap1F/F::RbpjF/F::AlbCre liver at 3 W of age. Blue arrows indicate activation of gene expression and red arrows ending in perpendicular red lines (I) indicate gene repression. Blue arrowheads indicate indirect activation such as effects on protein level stability
